One subsystem of iECD_1391, a genome-scale metabolic model of Escherichia coli BL21(DE3): 4 reactions and 4 genes.

1. Glyoxalate carboligase, EC 4.1.1.47
   2 Glyoxylate + H+ -> 2-Hydroxy-3-oxopropanoate + CO2  (cytosol)
   Genes: gcl

2. Glycerate kinase, EC 2.7.1.31
   ATP + (R)-Glycerate -> 3-Phospho-D-glycerate + ADP + H+  (cytosol)
   Genes: glxK

3. Glycolate dehydrogenase (NAD), EC 1.1.1.79, 1.1.1.26, 1.1.1.29
   Glyoxylate + H+ + Nicotinamide adenine dinucleotide - reduced -> Glycolate + Nicotinamide adenine dinucleotide  (cytosol)
   Genes: tkrA or ycdW

4. Glycolate dehydrogenase (NADP), EC 1.1.1.79
   Glyoxylate + H+ + Nicotinamide adenine dinucleotide phosphate - reduced -> Glycolate + Nicotinamide adenine dinucleotide phosphate  (cytosol)
   Genes: ycdW or tkrA

Genes: gcl, glxK, tkrA, ycdW

Subsystem: Glyoxylate Metabolism